2-Oxo-5-methyl-cis-muconate (cpd04652) in ModelSEED biochemistry

formula C7H6O5, charge -2, mass 170.0; SMILES CC(/C=C/C(=O)C(=O)[O-])C(=O)[O-]; InChIKey OQBDUIUEEGGDSS-NSCUHMNNSA-L

Synonyms: (E)-5-methyl-2-oxo-3-hex-3-ene-1,6-dioate; (E)-5-methyl-2-oxo-3-hex-3-enedioate; 2-oxo-5-methyl-muconate; 5-methyl-2-oxo-3-hexene-1,6-dioate

KEGG C07479; MetaCyc CPD-9164; BiGG 2omcm

Formed in:
- 2-Hydroxy-5-methyl-cis,cis-muconate <=> 2-Oxo-5-methyl-cis-muconate (rxn03690, EC 5.3.2.-)
- H2O + 2-amino-5-methyl-muconate => NH3 + 2-Oxo-5-methyl-cis-muconate (rxn25187)
Consumed in:
- H+ + 2-Oxo-5-methyl-cis-muconate => CO2 + 2-Hydroxy-cis-hex-2,4-dienoate (rxn03675, EC 4.1.1.77)
- H+ + 2-Oxo-5-methyl-cis-muconate => CO2 + 2-oxo-4-hexenoate (rxn25188, EC 4.1.1.77)